Enzyme: 3beta-hydroxysteroid-4beta-carboxylate 3-dehydrogenase (decarboxylating)
EC 1.1.1.417
Class: Oxidoreductases > Acting on the CH-OH group of donors > With NAD+ or NADP+ as acceptor
Systematic name: 3beta-hydroxysteroid-4beta-carboxylate:NAD(P)+ 3-oxidoreductase (decarboxylating)
Also called: sdmB (gene name)

Reaction
- a 3beta-hydroxy-4alpha-methylsteroid-4beta-carboxylate + NAD(P)+ = a 4alpha-methyl-3-oxosteroid + NAD(P)H + CO2 + H+

Reactions in KEGG
- 3beta-Hydroxy-4alpha-methylsteroid-4beta-carboxylate + NAD+ <=> 4alpha-Methyl-3-oxosteroid + NADH + CO2 + H+ (R12361)
- 3beta-Hydroxy-4alpha-methylsteroid-4beta-carboxylate + NADP+ <=> 4alpha-Methyl-3-oxosteroid + NADPH + CO2 + H+ (R12362)

Substrates
- 3beta-hydroxy-4alpha-methylsteroid-4beta-carboxylate; NAD+; NADP+

Products
- 4alpha-methyl-3-oxosteroid; NADH; NADPH; CO2; H+

Comment
- This bacterial enzyme participates in the biosynthesis of bacterial sterols. Together with EC 1.14.13.246, 4beta-methylsterol monooxygenase (SdmA) it forms an enzyme system that removes one methyl group from the C-4 position of 4,4-dimethylated steroid molecules. SdmA catalyses three successive oxidations of the C-4beta methyl group, turning it into a carboxylate group; SdmB is a bifunctional enzyme that catalyses two different activities. As EC 1.1.1.417 it catalyses an oxidative decarboxylation that results in reduction of the 3beta-hydroxy group at the C-3 carbon to an oxo group. As EC 1.1.1.270, 3beta-hydroxysteroid 3-dehydrogenase, it reduces the 3-oxo group back to a 3beta-hydroxyl. Since the remaining methyl group at C-4 is in an alpha orientation, it cannot serve as a substrate for a second round of demethylation by this system.

Orthologs
- 3beta-hydroxysteroid-4beta-carboxylate 3-dehydrogenase (decarboxylating) (sdmB, K23557)

History
- EC 1.1.1.417 created 2019

References
- Lee AK et al. C-4 sterol demethylation enzymes distinguish bacterial and eukaryotic sterol synthesis. Proc Natl Acad Sci U S A 115:5884-5889 (2018) PMID:29784781
